Target: NR2F1
Organism: Homo sapiens
Identifier: P10589
Protein name: COUP transcription factor 1

Regulation collected from pathway and interaction resources:
- RXRA (Retinoic acid receptor RXR-alpha) activates NR2F1 [HPRD, SignaLink3; PMID 1311101, 10406468, 23331499]
- NR2F2 (COUP transcription factor 2) activates NR2F1 [SIGNOR, SignaLink3; PMID 10900149, 23331499]
- NR4A1 (Nuclear receptor subfamily 4immunitygroup A member 1) activates NR2F1 [SignaLink3; PMID 23331499, 9130711]
- RXRB (Retinoic acid receptor RXR-beta) activates NR2F1 [SIGNOR, SignaLink3; PMID 10900149, 23331499]
- CREB1 (Cyclic AMP-responsive element-binding protein 1) represses transcription of NR2F1 [SIGNOR, TRRUST, DoRothEA confidence D; PMID 15955695]
- ESRRA (Steroid hormone receptor ERR1) represses transcription of NR2F1 [SIGNOR, TRRUST, DoRothEA confidence D; PMID 15955695]
- ETS1 (Protein C-ets-1) induces transcription of NR2F1 [ExTRI, NTNU.Curated; PMID 11784326]
- GLI2 (Transcription activator GLI2) induces transcription of NR2F1 [TFactS; PMID 14691458]
- TWIST1 (Twist-related protein 1) induces transcription of NR2F1 [ARACNe-GTEx, SIGNOR, TRRUST, DoRothEA confidence A; PMID 19051271]
- TWIST2 (Twist-related protein 2) induces transcription of NR2F1 [ARACNe-GTEx, SIGNOR, TRRUST, DoRothEA confidence A; PMID 19051271]
- Binding partners, no direction known: AHR [BioGRID, HINT, HPRD; PMID 11368516, 10620335]; BCL11A [HINT, HPRD, Lit-BM-17; PMID 10744719, 23975195]; BCL11B [HINT, HPRD, Lit-BM-17; PMID 10744719, 15849318]; COPS2 [HPRD, MPPI; PMID 10207062]; ESR1 [HINT, HPRD, Lit-BM-17; PMID 12093745, 9395481]; GTF2B [HINT, HPRD, SPIKE; PMID 1517211, 8551580]; HNF4A [HPRD, SPIKE; PMID 10652338, 10574924]; SP1 [BioGRID, HINT, HPRD; PMID 9388268, 15849318]

Intercellular roles and location: intracellular
SignaLink pathways: Nuclear hormone receptor